Regulator: hsa-miR-21-5p
Type: microRNA
Organism: Homo sapiens
Identifier: URS000039ED8D_9606

Targets:
hsa-miR-21-5p (microRNA) represses the expression of CCL20 by post transcriptional regulation. PMID 22099878, PMID 22001440
hsa-miR-21-5p (microRNA) destabilizes NTF3 by post transcriptional regulation. PMID 39828780
hsa-miR-21-5p (microRNA) represses the expression of PTEN by post transcriptional regulation. PMID 17681183
hsa-miR-21-5p (microRNA) represses the expression of TGFBR2 by post transcriptional regulation. PMID 19816956